Automatic matches of the figure's words to Homo sapiens gene names (unchecked): JAK1, JAK2, STAT1, SOCS1, SOCS3, STAT3

Caption: The anti-inflammatory mechanism of curcumin mediated by JAK-STAT signaling pathway (Created with BioRender.com)
Paper: Regulation mechanism of curcumin mediated inflammatory pathway and its clinical application: a review. Meihua Liu, et al. Front Pharmacol. 2025;16(NA). PMC12405209, F4
Pathway figure: Anti-inflammatory mechanism of curcumin mediated by JAK-STAT signaling pathway (Created with BioRender
